Reaction catalysed:
- L-lysyl-[cytochrome c] + S-adenosyl-L-methionine = N(6)-methyl-L-lysyl-[cytochrome c] + S-adenosyl-L-homocysteine + H(+)
Rhea reactions: L-lysyl-[cytochrome c] + S-adenosyl-L-methionine = N(6)-methyl-L-lysyl-[cytochrome c] + S-adenosyl-L-homocysteine + H(+) (RHEA:24312)

Swiss-Prot proteins (4 in 4 organisms):
- Candida glabrata (strain ATCC 2001 / BCRC 20586 / JCM 3761 / NBRC 0622 / NRRL Y-65 / CBS 138) (Yeast) (Nakaseomyces glabratus): CTM1 (Q6FR37)
- Eremothecium gossypii (strain ATCC 10895 / CBS 109.51 / FGSC 9923 / NRRL Y-1056) (Yeast) (Ashbya gossypii): CTM1 (Q756K8)
- Kluyveromyces lactis (strain ATCC 8585 / CBS 2359 / DSM 70799 / NBRC 1267 / NRRL Y-1140 / WM37) (Yeast) (Candida sphaerica): CTM1 (Q6CMC0)
- Saccharomyces cerevisiae (strain ATCC 204508 / S288c) (Baker's yeast): CTM1 (P38818)

This is EC 2.1.1.59, [cytochrome c]-lysine N-methyltransferase.
Other names: cytochrome c (lysine) methyltransferase; cytochrome c methyltransferase; cytochrome c-specific protein-lysine methyltransferase; cytochrome c-specific protein methylase III
Class: Transferases (EC 2.-.-.-) > Transferring one-carbon groups (EC 2.1.-.-) > Methyltransferases (EC 2.1.1.-)
